gga-miR-15b-5p
Gallus gallus, miRTarBase

Content: experimentally tested microRNA to target interactions; genes are those of the organism named

Repressed targets with strong evidence (1):
- ATF2 (activating transcription factor 2): Luciferase reporter assay (site cgacaaaccaugccuguugcuau); PMID 22178800
